rseP
Escherichia coli K-12 MG1655, RegulonDB 14.5

Location: 196546-197898, forward strand
Promoter sequences: the transcription start is the capital letter

Genes in order:
1. rseP (b0176): intramembrane zinc metalloprotease RseP

Transcription units:
- rseP, from promoter rsePp (sigma24), start -76 from rseP, sequence caggaattaaggacagcggtcatttaattccaggacacggtggtattttagatcgtattgAtagcctgacggctgcggtac. Unrated evidence, PMID 17426813.
